Proposed metabolic pathways closely associated with AmB biosynthesis in S
Enhanced AmB Production in Streptomyces nodosus by Fermentation Regulation and Rational Combined Feeding Strategy. Bo Zhang, et al. Front Bioeng Biotechnol. 2020;8:597. PMC7373727, Figure 1

Schematic representation of the proposed metabolic pathways closely associated with AmB biosynthesis in S. nodosus. The key pathways are marked by red pentacles. EMP, Embden–Meyerhof–Parnas pathway; PPP, pentose phosphate pathway; TCA, tricarboxylic acid cycle. G6P, glucose 6-phosphate; F6P, fructose 6-phosphate; G3P, glyceraldehyde-3-phosphate; 3PG, 3-phospho-glycerate; PEP, phosphoenolpyruvate; Pyr, pyruvate; AceCoA, acetyl-CoA; Cit, citrate; αKG, α-ketoglutarate; SucCoA, succinyl-CoA; Suc, succinate; Oxa, oxaloacetate; Asp, aspartate; Thr, threonine; Ile, isoleucine; Ala, alanine; Val, valine; Leu, leucine; 6PG, 6-phospho-gluconate; Ru5P, ribulose 5-phosphate; X5P, xylulose 5-phosphate; R5P, ribose 5-phosphate; S7P, sedoheptulose 7-phosphate; E4P, erythrose 4-phosphate; Ska, shikimic acid; CHOR, chorismate; Trp, tryptophan; PHEN, prephenic acid; Phe, phenylalanine; Tyr, tyrosine.
